n-pentanoic acid
Rattus norvegicus, Comparative Toxicogenomics Database, MeSH C038780

Effects on cell and tissue processes:
- [Polysaccharides affects short-chain fatty acid metabolic process] which results in increased abundance of n-pentanoic acid, in Feces (PMID 31626838)
